NPHP1
Organism: Homo sapiens
Identifier: O15259
Protein name: Nephrocystin-1

Regulation collected from pathway and interaction resources:
- PTK2B (Protein-tyrosine kinase 2-beta) activates NPHP1 [HINT, HPRD, PhosphoPoint, PhosphoSite, REACH, SIGNOR, SPIKE, Sparser, dbPTM, iPTMnet; PMID 11493697, 21357692, 16713569]
- CSNK2A1 (Casein kinase II subunit alpha) activates NPHP1 [PhosphoSite, SIGNOR, iPTMnet; PMID 16308564]
- PLK1 (Serine/threonine-protein kinase PLK1) acts on NPHP1 [RLIMS-P, iPTMnet; PMID 22701722]
- SRC (Proto-oncogene tyrosine-protein kinase Src) activates NPHP1 [PhosphoSite, REACH, SIGNOR, Sparser, dbPTM, iPTMnet; PMID 21357692]
- AR (Androgen receptor) regulates transcription of NPHP1 [HTRIdb; PMID 20610535]
- Phosphorylation at Tyr46 by PTK2B [PhosphoSite, REACH, SIGNOR, Sparser, dbPTM; PMID 21357692]
- Phosphorylation at Ser121 by CSNK2A1 [PhosphoSite, SIGNOR; PMID 16308564]
- Phosphorylation at Ser123 by CSNK2A1 [PhosphoSite, SIGNOR; PMID 16308564]
- Phosphorylation at Ser126 by CSNK2A1 [PhosphoSite, SIGNOR; PMID 16308564]
- Phosphorylation at Tyr349 by PTK2B [PhosphoSite, REACH, SIGNOR, Sparser, dbPTM; PMID 21357692]
- Phosphorylation at Tyr350 by PTK2B [PhosphoSite]
- Phosphorylation at Tyr721 by PTK2B [REACH, SIGNOR, Sparser; PMID 21357692]; SRC [PhosphoSite, REACH, SIGNOR, Sparser, dbPTM; PMID 21357692]
- Phosphorylation at Tyr722 by SRC [PhosphoSite]
- Binding partners, no direction known: ADAM15 [DOMINO, HINT, HPRD, IntAct, Lit-BM-17, SPIKE; PMID 16374509, 25825872]; BCAR1 [HINT, HPRD, Lit-BM-17, SPIKE; PMID 10739664, 18477472, 11493697, 16713569]; FLNA [HPRD, Lit-BM-17, SPIKE; PMID 12006559, 16713569]; FLNB [HPRD, SPIKE; PMID 12006559, 16713569]; FLNC [HPRD, SPIKE; PMID 12006559, 16713569]; INVS [HPRD, SPIKE; PMID 12872123, 16713569]; NPHP3 [HPRD, SPIKE; PMID 12872122, 16713569]; NPHP4 [BioGRID, HINT, HPRD, IntAct, SPIKE; PMID 12244321, 15661758, 21357692, 33961781, 16713569]; TNK2 [HINT, Lit-BM-17; PMID 18477472, 21309750]; UBQLN4 [HPRD, SPIKE; PMID 16713569]

Intercellular roles and location: intracellular, tight junction, transmembrane